Relations of Homo sapiens HMGN1 in PhosphoSitePlus, through Pathway Commons

HMGN1 has its phosphorylation controlled by CSNK2A1 [PMID 3427111, 10739259, 15147216, 15302935, 16729963, 17924679 and 38 more].